diacetylmonoxime
Oryctolagus cuniculus, Comparative Toxicogenomics Database, MeSH C004717

Interactions in context:
- diacetylmonoxime inhibits the reaction [Isoflurophate results in decreased activity of ACHE protein] (PMID 1276991)
- diacetylmonoxime inhibits the reaction [Dichlorvos results in decreased activity of BCHE protein] (PMID 1276991)
- diacetylmonoxime inhibits the reaction [Isoflurophate results in decreased activity of BCHE protein] (PMID 1276991)
- diacetylmonoxime inhibits the reaction [Carbachol results in increased secretion of SYNC protein modified form] (PMID 16219687)
